PAQR3 mediates PPARA polyubiquitination by HUWE1 in hepatocytes. (Human)
Organism: Homo sapiens
Type: Gene Ontology causal activity model

Steps, upstream to downstream:
1. ubiquitin-like ligase-substrate adaptor activity, enabled by PAQR3 [sequence similarity: GO_REF:0000024]
   input: PPARA [GO_REF:0000024]; HUWE1 [GO_REF:0000024]
   occurs in: Golgi membrane (part of hepatocyte) [PMID 26311497]
   part of: positive regulation of proteasomal ubiquitin-dependent protein catabolic process (part of negative regulation of peroxisome proliferator activated receptor signaling pathway) [GO_REF:0000024]
   directly positively regulates (+) step 2 (HUWE1 ubiquitin protein ligase activity) [sequence similarity: GO_REF:0000024]

2. ubiquitin protein ligase activity, enabled by HUWE1 [sequence similarity: GO_REF:0000024]
   input: PPARA [GO_REF:0000024]
   occurs in: Golgi membrane (part of hepatocyte) [GO_REF:0000033]
   part of: proteasome-mediated ubiquitin-dependent protein catabolic process (part of negative regulation of peroxisome proliferator activated receptor signaling pathway) [GO_REF:0000024]
   directly negatively regulates (-) step 3 (PPARA nuclear receptor activity) [sequence similarity: GO_REF:0000024]

3. nuclear receptor activity, enabled by PPARA [direct assay: PMID 12955147]
   occurs in: nucleus (part of hepatocyte) [PMID 12955147]
   part of: peroxisome proliferator activated receptor signaling pathway [PMID 12955147]

Gene products: HUWE1, PAQR3, PPARA